# Heparin-binding growth factor 1 (gene FGF1, UniProt P03968, BMDBP01384)

Organism: Bos taurus
Type: enzyme
General function: Involved in growth factor activity
Specific function: Plays an important role in the regulation of cell survival, cell division, angiogenesis, cell differentiation and cell migration. Functions as potent mitogen in vitro. Acts as a ligand for FGFR1 and integrins. Binds to FGFR1 in the presence of heparin leading to FGFR1 dimerization and activation via sequential autophosphorylation on tyrosine residues which act as docking sites for interacting proteins, leading to the activation of several signaling cascades. Binds to integrin ITGAV:ITGB3. Its binding to integrin, subsequent ternary complex formation with integrin and FGFR1, and the recruitment of PTPN11 to the complex are essential for FGF1 signaling. Induces the phosphorylation and activation of FGFR1, FRS2, MAPK3/ERK1, MAPK1/ERK2 and AKT1. Can induce angiogenesis (By similarity).

## Associated metabolites
Heparin